# AFK

Organism: Physarum polycephalum
Source: Phospho.ELM

Substrates and sites (1):
- P02576: T203 ILTERGYSFTTTAEREIVRDI; T204 LTERGYSFTTTAEREIVRDIK; PMID 1324166
